L-leucine biosynthesis in Psychrobacter sp. (strain PRwf-1)

Class: Amino-acid biosynthesis

Sub-pathway: L-leucine from 3-methyl-2-oxobutanoate
Step 2 of 4: 3-isopropylmalate dehydratase large subunit, gene leuC (PsycPRwf_1936), UniProt A5WGT5, EC 4.2.1.33
  (2R,3S)-3-isopropylmalate = (2S)-2-isopropylmalate [RHEA:32287]
  Cofactors: [4Fe-4S] cluster
  Function: Catalyzes the isomerization between 2-isopropylmalate and 3-isopropylmalate, via the formation of 2-isopropylmaleate.
  Evidence for the pathway: by sequence model
Step 2 of 4: 3-isopropylmalate dehydratase small subunit, gene leuD (PsycPRwf_1935), UniProt A5WGT4, EC 4.2.1.33
  (2R,3S)-3-isopropylmalate = (2S)-2-isopropylmalate [RHEA:32287]
  Function: Catalyzes the isomerization between 2-isopropylmalate and 3-isopropylmalate, via the formation of 2-isopropylmaleate.
  Evidence for the pathway: by sequence model
